L-glutamate degradation IV

Organism: Arabidopsis thaliana
Source: AraCyc 15.0

Reactions in order:
1. H+ + L-glutamate => CO2 + 4-aminobutanoate (EC 4.1.1.15; GLUTDECARBOX-RXN)
   enzyme: glutamate decarboxylase, encoded by AT2G02000.1, AT3G17760.1, AT3G17720.1; evidence: computational
   enzyme: glutamate decarboxylase, encoded by AT5G17330.1, AT1G65960.2; evidence: experimental, PMID 9700069, 15604684. Note: At pH 5.8, the enzyme activities of GAD1 and GAD2 are independent of Ca2+/calmodulin. At pH 7.3, the enzyme activities of both isoforms are dependent on binding of calmodulin in the presence of Ca2+, and the activities are much lower than their respective activities at pH 5.8.   Insertion mutants of GAD1 drastically reduced gamma-aminobutyrate (GABA) content in roots provided evidence that GAD is essential in converting glutamate to GABA in-vivo[PMID 15604684].
   enzyme: glutamate decarboxylase A, encoded by AT2G02010.2; evidence: computational
2. 2-oxoglutarate + 4-aminobutanoate => L-glutamate + succinate semialdehyde (EC 2.6.1.19; GABATRANSAM-RXN)
   enzyme: 4-aminobutyrate transaminase, encoded by POP2 (AT3G22200.2); evidence: computational
3. succinate semialdehyde + NAD(P)H + H+ => 4-hydroxybutanoate + NAD(P)+ (EC 1.1.1; RXN-6903)
   enzyme: γ-hydroxybutyrate dehydrogenase, encoded by AT2G04137.1; evidence: computational
   enzyme: 3-hydroxybutyrate dehydrogenase, encoded by AT3G25530.1; evidence: computational
4. 4-aminobutanoate + pyruvate => succinate semialdehyde + L-alanine (EC 2.6.1.96; RXN-6902)
   enzyme: 4-aminobutyrate:pyruvate transaminase, encoded by POP2 (AT3G22200.2); evidence: curator inference, PMID 12859897
   follows step 1
5. H2O + NAD+ + succinate semialdehyde => 2 H+ + NADH + succinate (EC 1.2.1.24; SUCCINATE-SEMIALDEHYDE-DEHYDROGENASE-RXN)
   enzyme: succinic semialdehyde dehydrogenase, encoded by AT1G79440.1; inhibited by ATP (noncompetitive), AMP (competitive), ADP, NADH (competitive); evidence: experimental, PMID 10517851, 12740438. Note: The optimum pH is between 9.0 and 9.5. The enzyme is highly specific for succinate semialdehyde. It does not use formaldehyde, propionaldehyde, glycerine aldehyde, or ethanol. It has very low activity towards acetaldehyde and glutaraldehyde. With respect to succinate semialdehyde, the enzyme does not follow Michaelis-Menten kinetics. The K0.5 for succinate semialdehyde is 15 uM. The enzyme exclusively uses NAD+ as a cofactor. The enzyme activity of SSADH1 is regulated by adenine nucleotides. AMP is a competitive inhibitor with respect to NAD+. The Ki is 2.9 mM. ADP is a mixed-competitive inhibitor. Both Kic and Kiu are in the millimolar range. ATP is a noncompetitive inhibitor. The Kic is 2.5 mM and the Kiu is 8 mM.   SSADH1 knockout mutants are sensitive to heat and UV stress. Both UV and heat cause rapid increase of reactive oxygen[PMID 12740438].
   follows step 2

Genes (10): GAD3, GAD, GAD5, AT3G17720, GAD4, GAD2, POP2, AT2G04137, GLYR1, ALDH5F1

Identifier: PWY-4321
Synonyms: γ-aminobutyrate shunt; GABA shunt; 4-aminobutyrate shunt; gamma-aminobutyrate shunt
Pathway class: L-glutamate Degradation
Evidence: experimental
References: PMID 15003233, 15604684, 12859897, 12740438, 10517851, 12882961

Summary:
The plant pathway spans cytosol and mitochondria. It is composed of the cytosolic enzyme glutamate decarboxylase, the mitochondrial enzymes GABA-transaminase and succinic semialdehyde dehydrogenase. An alternative route of converting succinic semialdehyde is via the cytosolic enzyme gamma-hydroxybutyrate dehydrogenase. The role of the alternative product 4-hydroxybutyrate in plants is unclear. While mammals only have 2-oxoglutarate-dependent GABA-transaminase, both 2-oxoglutarate-dependent and pyruvate-dependent GABA-transaminase activities have been detected in crude plant extracts. The physiological roles and significance of this pathway include: 1) Assimilates carbons from glutamate to succinate which then enters the TCA cycle and thus functions as part of the mechanism plants use to maintain the carbon-nitrogen balance; 2) Protects plants from oxidative stress by providing the mitochondrial respiratory chain with NADH and succinate, generated in the succinic semialdehyde dehydrogenase reaction; 3) Glutamate decarboxylase (GAD) is activated by acidic pH, and that the reaction catalyzed by GAD removes protons suggesting the pathway may also regulate the cytosolic pH balance; 4) The intermediate metabolite gamma-aminobutyrate (GABA) is speculated to function as a nitrogen storage form, a deterrent of plant pathogen, an osmo-regulator, and a plant signal molecule involved in pollen tube growth. For a comprehensive review see[PMID 15003233].
